MNXR152634: 3-hydroxyacyl-[acyl-carrier-protein] dehydratase (n-C4:0)

Reaction: But-2-enoyl-[acyl-carrier protein] + H2O = (R)-3-Hydroxybutanoyl-[acyl-carrier protein]
Not balanced or not checked.
Compounds:
- But-2-enoyl-[acyl-carrier protein] (MNXM728705; biggM:but2eACP), C15H25N2O8PS*, charge -1, SMILES [*]OP(=O)([O-])OCC(C)(C)C(O)C(=O)NCCC(=O)NCCSC(=O)C=CC
- H2O (WATER; mnx:WATER), H2O, charge 0, SMILES [H]O[H]
- (R)-3-Hydroxybutanoyl-[acyl-carrier protein] (MNXM728727; biggM:3hbutACP)
EC numbers: 2.3.1.-; 2.3.1.85 (fatty-acid synthase system); 2.3.1.86 (fatty-acyl-CoA synthase system); 4.2.1.58 (Transferred entry: 4.2.1.59); 4.2.1.59 (3-hydroxyacyl-[acyl-carrier-protein] dehydratase)

The same reaction in each source database:
- BiGG 3HAD40_1 (3-hydroxyacyl-[acyl-carrier-protein] dehydratase (n-C4:0)): But-2-enoyl-[acyl-carrier protein] + H2O H2O = (R)-3-Hydroxybutanoyl-[acyl-carrier protein]
- BiGG 3HAD40_2 (3-hydroxyacyl-[acyl-carrier-protein] dehydratase (n-C4:0)): But-2-enoyl-[acyl-carrier protein] + H2O H2O = (R)-3-Hydroxybutanoyl-[acyl-carrier protein]
- BiGG 3HAD41_m (3-hydroxyacyl-[acyl-carrier-protein] dehydratase (C4:1(2E) forming)(mitochondrial)): H2O H2O + But-2-enoyl-[acyl-carrier protein] = (R)-3-Hydroxybutanoyl-[acyl-carrier protein]
